HAO2: pathway-derived functional interactions
Reactome functional interaction network. Organism: Homo sapiens.

HAO2 is functionally linked, without direction, to [same complex, shared input] PEX10, PEX12, PEX13, PEX14, PEX2, PEX5.